# Carisoprodol (JAN/USP/INN)
KEGG drug D00768
Also called: Soma (TN)

[Properties]
* Formula: C12H24N2O4
* Exact mass: 260.1736
* Mol weight: 260.33

[Efficacy]
* Skeletal muscle relaxant

[Metabolism]
* Enzyme: CYP2C19

[Class]
* Musculo-skeletal system agent
* DG02029  Muscle relaxant
* DG01974  Centrally acting muscle relaxant
* DG01973  Carbamate muscle relaxant
* Metabolizing enzyme substrate
* DG01639  CYP2C19 substrate

[Products]
* CARISOPRODOL (A-S Medication Solutions), CARISOPRODOL (A-S Medication Solutions), CARISOPRODOL (Advanced Rx Pharmacy of Tennessee), CARISOPRODOL (Aphena Pharma Solutions - Tennessee), CARISOPRODOL (Aphena Pharma Solutions - Tennessee), CARISOPRODOL (Asclemed USA), CARISOPRODOL (Asclemed USA), CARISOPRODOL (Aurobindo Pharma Limited), CARISOPRODOL (Bryant Ranch Prepack), CARISOPRODOL (Bryant Ranch Prepack), CARISOPRODOL (Bryant Ranch Prepack), CARISOPRODOL (Bryant Ranch Prepack), CARISOPRODOL (Bryant Ranch Prepack), CARISOPRODOL (Bryant Ranch Prepack), CARISOPRODOL (Bryant Ranch Prepack), CARISOPRODOL (Bryant Ranch Prepack), CARISOPRODOL (Bryant Ranch Prepack), CARISOPRODOL (Bryant Ranch Prepack), CARISOPRODOL (Bryant Ranch Prepack), CARISOPRODOL (Chartwell RX), CARISOPRODOL (Direct_Rx), CARISOPRODOL (Direct_Rx), CARISOPRODOL (Directrx), CARISOPRODOL (Ingenus Pharmaceuticals), CARISOPRODOL (Medsource Pharmaceuticals), CARISOPRODOL (Mylan Pharmaceuticals), CARISOPRODOL (Northwind Health Company), CARISOPRODOL (NuCare Pharmaceuticals), CARISOPRODOL (NuCare Pharmaceuticals), CARISOPRODOL (Oxford Pharmaceuticals), CARISOPRODOL (PD-Rx Pharmaceuticals), CARISOPRODOL (PD-Rx Pharmaceuticals), CARISOPRODOL (Proficient Rx LP), CARISOPRODOL (Proficient Rx LP), CARISOPRODOL (Proficient Rx LP), CARISOPRODOL (REMEDYREPACK), CARISOPRODOL (REMEDYREPACK), CARISOPRODOL (Rising Pharma Holdings), CARISOPRODOL (ScieGen Pharmaceuticals), CARISOPRODOL (St. Mary's Medical Park Pharmacy), CARISOPRODOL (Vensun Pharmaceuticals), CARISOPRODOL (Westminster Pharmaceuticals), CARISOPRODOL (Wilshire Pharmaceuticals), CARISOPRODOL TABLETS, USP, 350 MG (Bryant Ranch Prepack), CARISOPRODOL TABLETS, USP, 350 MG (Bryant Ranch Prepack), CARISOPRODOL TABLETS, USP, 350 MG (Granulation Technology), CARISOPRODOL TABLETS, USP, 350 MG (PD-Rx Pharmaceuticals)

[Classification]
* Anatomical Therapeutic Chemical (ATC) classification > M MUSCULO-SKELETAL SYSTEM > M03 MUSCLE RELAXANTS > M03B MUSCLE RELAXANTS, CENTRALLY ACTING AGENTS > M03BA Carbamic acid esters > M03BA02 Carisoprodol
* USP drug classification > Skeletal Muscle Relaxants > Carisoprodol
* Drug groups > Musculo-skeletal system agent > DG02029  Muscle relaxant > DG01974  Centrally acting muscle relaxant > DG01973  Carbamate muscle relaxant
* Drug groups > Metabolizing enzyme substrate > DG01639  CYP2C19 substrate
* Drug metabolizing enzymes and transporters [br08309.html] > Drug metabolizing enzymes
* Pharmacogenomic biomarkers [br08341.html] > Polymorphisms and mutations affecting drug response

[Comment]
* Carbamate derivative
* Same as: C07927
* ATC code: M03BA02
* Product: D00768<US>

[Cross-references]
* CAS: 78-44-4
* PubChem: 7847833
* ChEBI: 3419
* LigandBox: D00768
* J-GLOBAL: J1.480J
